# ELOB-ELOC-USP33-VHL complex

Organism: Homo sapiens
Source: CORUM
Cell line: 786-O cells
Purification: anti tag coimmunoprecipitation
Reference: PMID 11739384

Only in the presence of VHL, VDU1 could be precipitated along with VHL, Elongin B and Elongin C.

Subunits (4):
- ELOB (elongin B): Elongin-B
- USP33 (ubiquitin specific peptidase 33): Ubiquitin carboxyl-terminal hydrolase 33
- ELOC (elongin C): Elongin-C
- VHL (von Hippel-Lindau tumor suppressor): von Hippel-Lindau disease tumor suppressor

Synonyms: VHL-VDU1-TCEB1-TCEB2 complex
Functions: ubiquitin-dependent protein catabolic process; proteasome-mediated ubiquitin-dependent protein catabolic process
